NPY5R
Type: protein
Organism: Homo sapiens
Identifier: Q15761
Protein name: Neuropeptide Y receptor type 5

Curated causal relations that act on it:
NPY (Pro-neuropeptide Y) up-regulates NPY5R by binding.
  Evidence (PMID 11825645; Homo sapiens): Npy expression significantly increases whereas the gene expression of its receptors npy1r, npy2r, and npy5r initially decreases.

PYY (Peptide YY) up-regulates NPY5R by binding.
  Evidence (PMID 11825645; Homo sapiens): Maml3 forms complexes in vivo with icn and csl and functiosn as transcriptional coactivators for notch signaling.